A biosynthetic gene cluster
Organism: Penicillium shearii (NCBI taxon 904690)
Biosynthetic class: other (enigmatic (non-canonical class of secondary metabolites)); other (enigmatic (non-canonical class of secondary metabolites))
Locus: LC896246, positions 1-33056. Evidence linking the locus to the compound: Gene expression correlated with compound production [doi:10.1002/anie.202523010]
Annotation: completeness unknown, quality questionable.

References: doi:10.1002/anie.202523010, doi:10.1021/cn900037c

This cluster makes Kaitocephalin (MIBiG BGC0003233).

Compounds
- Kaitocephalin:  C18H21Cl2N3O9, 494.0700 Da; SMILES C1C[C@@](N[C@H]1C[C@@H](C(=O)O)NC(=O)C2=CC(=C(C(=C2)Cl)O)Cl)([C@H]([C@H](C(=O)O)N)O)C(=O)O; bioactivity: Receptor antagonist; structure evidence: Other (Electrophysiology) [doi:10.1021/cn900037c]